STK26
Organism: Homo sapiens

Complexes listed under this subunit:
- STK26, MOB4 [PDB; PDB:5yf4]
- STK26 x2 [PDB; PDB:7b36, PDB:3ggf]